MNXR179414: RXN-1407

Reaction: sn-glycerol 1-phosphate (MNXM727062) + indole (MNXM735090) = (1S,2R)-1-C-(indol-3-yl)glycerol 3-phosphate (MNXM730763)
Not balanced or not checked.
Compounds:
- sn-glycerol 1-phosphate (MNXM727062; chebi:57685), C3H7O6P, charge -2, SMILES O=P([O-])([O-])OC[C@@H](O)CO
- indole (MNXM735090; chebi:16881), C8H7N, charge 0, SMILES C1=CC2=C(C=C1)NC=C2
- (1S,2R)-1-C-(indol-3-yl)glycerol 3-phosphate (MNXM730763; chebi:58866), C11H12NO6P, charge -2, SMILES O=P([O-])([O-])OC[C@@H](O)[C@@H](O)C1=CNC2=C1C=CC=C2

The same reaction in each source database:
- ModelSEED rxn30790 (RXN-1407; reac_661): 2 H+ + Indoleglycerol phosphate = indol + DL-Glyceryl 1-phosphate
